THOC2: pathway-derived functional interactions
Reactome functional interaction network. Organism: Homo sapiens.

- THOC2 acts on [catalysis, same complex, shared input] NXF1, NXF2, NXT1.
- THOC2 is acted on by [activation, shared input] AAAS, NDC1, NUP107, NUP133, NUP153, NUP155, NUP160, NUP188, NUP205, NUP210, NUP214, NUP35, NUP37, NUP42, NUP43, NUP50, NUP54, NUP58, NUP62, NUP85, NUP88, NUP93, NUP98, POM121, POM121C, RAE1, RANBP2, SEC13, SEH1L, TPR.
- THOC2 is acted on by [catalysis, same complex, shared input] CLP1, CPSF6, CPSF7, NUDT21, PCF11.
- THOC2 is functionally linked, without direction, to [same complex, shared input] ALYREF, CASC3, CDC40, CHTOP, CPSF1, CPSF2, CPSF3, CPSF4, CSTF1, CSTF2, CSTF2T, CSTF3, DDX39A, DDX39B, DHX38, EIF4A3, FIP1L1, MAGOH, MAGOHB, NCBP1, NCBP2, PABPN1, PAPOLA, POLDIP3, RBM8A, RNPS1, SARNP, SLU7, SRRM1, SRSF1, SRSF11, SRSF2, SRSF3, SRSF4, SRSF5, SRSF6, SRSF7, SRSF9, SYMPK, U2AF1, U2AF1L4, U2AF2, UPF3B, WDR33, ZC3H11A.
- THOC2 is functionally linked, without direction, to [same complex] THOC1, THOC3, THOC5, THOC6, THOC7.